Organism: Mus musculus

Receptors in cell-cell communication lists:
- Cd2 (T-cell surface antigen CD2): listed by Baccin 2020, ConnectomeDB2025, LIANA mouse consensus, OmniPath ligrecextra; membrane ligand; curators' verdict: correct; PMID 12356317, 18287277, 26794910, 16189514, 7691954, 23470321
- Cd244 (Natural killer cell receptor 2B4): listed by Baccin 2020, LIANA mouse consensus, OmniPath ligrecextra; stimulation; membrane ligand; curators' verdict: correct; PMID 15870174, 26794910, 18296487, 15153464, 16002700, 26697006, 11163399, 9834056
- Cd244a: listed by CellChatDB v2, ConnectomeDB2025; [this ligand] signalling; cell-cell contact; PMID 26697006, 15870174

Ligand: Cd48
Protein name: CD48 antigen